Compound: Andrimid
KEGG compound C22681

Properties
- Formula: C27H33N3O5
- Exact mass: 479.2420
- Mol weight: 479.57

Cross-references
- PubChem: 497620037
